Organism: Homo sapiens
Location: Secreted
General function: Involved in calcium ion binding
Specific function: Ligand for tyrosine-protein kinase receptors AXL, TYRO3 and MER whose signaling is implicated in cell growth and survival, cell adhesion and cell migration. Plays a role in thrombosis by amplifying platelet aggregation and secretion in response to known agonists
Domains: EGF_CA (PF07645), Laminin_G_1 (PF00054), Laminin_G_2 (PF02210), Gla (PF00594)

Associated metabolites
Calcium

Gene Ontology
Component: extracellular region
Function: cation binding; ion binding; metal ion binding; binding; calcium ion binding

References
PMID 14702039, PMID 15489334, PMID 15057823, PMID 16362042, PMID 8336730, PMID 15108283, PMID 7854420, PMID 7867073, PMID 9326368, PMID 8939948, PMID 9326369, PMID 8621659

Protein: Growth arrest-specific protein 6 (gene GAS6, UniProt Q14393, HMDBP02012, locus 13q34); also called AXL receptor tyrosine kinase ligand, GAS-6